Acremonium strictum Drug Metabolism (SMP0128292)

Organism: Homo sapiens
Category: Metabolic

Compounds and other labels in the diagram:
Amino acids; Protein